2-hydroxyamino-1-methyl-6-phenylimidazo(4,5-b)pyridine
Rattus norvegicus, Comparative Toxicogenomics Database, MeSH C060533

2-hydroxyamino-1-methyl-6-phenylimidazo(4,5-b)pyridine results in increased expression of protein:
- Gsta1, Gsta3, Gstm1, Gsta4, Gstp1 (PMID 17122891)

2-hydroxyamino-1-methyl-6-phenylimidazo(4,5-b)pyridine affects the expression of protein:
- Pdia3, Rab7a, Rps7, Sar1a (PMID 19639176)

Interactions in context:
- 4-biphenylamine inhibits the reaction [NAT2 protein results in increased acetylation of 2-hydroxyamino-1-methyl-6-phenylimidazo(4,5-b)pyridine] (PMID 18842621)
- NAT2 protein results in increased acetylation of 2-hydroxyamino-1-methyl-6-phenylimidazo(4,5-b)pyridine (PMID 18842621)
- [2-hydroxyamino-1-methyl-6-phenylimidazo(4,5-b)pyridine co-treated with Dihydrotestosterone] affects the expression of PDIA3 protein (PMID 19639176)
- [2-hydroxyamino-1-methyl-6-phenylimidazo(4,5-b)pyridine co-treated with Dihydrotestosterone] affects the expression of RAB7A protein (PMID 19639176)
- [2-hydroxyamino-1-methyl-6-phenylimidazo(4,5-b)pyridine co-treated with Dihydrotestosterone] affects the expression of RPS7 protein (PMID 19639176)
- [2-hydroxyamino-1-methyl-6-phenylimidazo(4,5-b)pyridine co-treated with Dihydrotestosterone] affects the expression of SAR1A protein (PMID 19639176)
- UGT1A protein results in increased glucuronidation of 2-hydroxyamino-1-methyl-6-phenylimidazo(4,5-b)pyridine (PMID 15944213)
